RHEA:86451: 11beta,17beta-dihydroxyandrost-4-ene-3-one + NADP(+) = 17beta-hydroxyandrost-4-ene-3,11-dione + NADPH + H(+)

Left side:
- 11beta,17beta-dihydroxyandrost-4-ene-3-one [11β-hydroxytestosterone]: CHEBI:81481; formula C19H28O3, charge 0; SMILES C[C@]12C[C@H](O)[C@H]3[C@@H](CCC4=CC(=O)CC[C@@]43C)[C@@H]1CC[C@@H]2O
- NADP(+) [NADP(3−)]: CHEBI:58349; formula C21H25N7O17P3, charge -3; SMILES NC(=O)c1ccc[n+]([C@@H]2O[C@H](COP(=O)([O-])OP(=O)([O-])OC[C@H]3O[C@@H](n4cnc5c(N)ncnc54)[C@H](OP(=O)([O-])[O-])[C@@H]3O)[C@@H](O)[C@H]2O)c1
Right side:
- 17beta-hydroxyandrost-4-ene-3,11-dione [11-oxotestosterone]: CHEBI:34133; formula C19H26O3, charge 0; SMILES C[C@]12CC(=O)[C@H]3[C@@H](CCC4=CC(=O)CC[C@@]43C)[C@@H]1CC[C@@H]2O
- NADPH [NADPH(4−)]: CHEBI:57783; formula C21H26N7O17P3, charge -4; SMILES NC(=O)C1=CN([C@@H]2O[C@H](COP(=O)([O-])OP(=O)([O-])OC[C@H]3O[C@@H](n4cnc5c(N)ncnc54)[C@H](OP(=O)([O-])[O-])[C@@H]3O)[C@@H](O)[C@H]2O)C=CC1
- H(+) [hydron]: CHEBI:15378; formula H, charge 1; SMILES [H+]
Reaction SMILES (left to right): [H][C@@]12CCC3=CC(=O)CC[C@]3(C)[C@@]1([H])[C@@H](O)C[C@]1(C)[C@@H](O)CC[C@@]21[H].NC(=O)C1=CC=C[N+]([C@@H]2O[C@H](COP(=O)([O-])OP(=O)([O-])OC[C@H]3O[C@@H](N4C=NC5=C4N=CN=C5N)[C@H](OP(=O)([O-])[O-])[C@@H]3O)[C@@H](O)[C@H]2O)=C1>>[H][C@@]12CCC3=CC(=O)CC[C@]3(C)[C@@]1([H])C(=O)C[C@]1(C)[C@@H](O)CC[C@@]21[H].NC(=O)C1=CN([C@@H]2O[C@H](COP(=O)([O-])OP(=O)([O-])OC[C@H]3O[C@@H](N4C=NC5=C4N=CN=C5N)[C@H](OP(=O)([O-])[O-])[C@@H]3O)[C@@H](O)[C@H]2O)C=CC1.[H+]
Status: approved, chemically balanced.
Cross-references: MetaCyc RXN-21982
Specific form of: an 11beta-hydroxysteroid + NADP(+) = an 11-oxosteroid + NADPH + H(+) (RHEA:11388)

Enzymes curated in Swiss-Prot (9 proteins, 9 organisms):
- Homo sapiens (Human): HSD11B1, 11-beta-hydroxysteroid dehydrogenase 1 (P28845; physiological direction left-to-right and right-to-left; experimental; PMID:23685396)
- Bos taurus (Bovine): 11-beta-hydroxysteroid dehydrogenase 1 (Q8HZJ8; physiological direction left-to-right and right-to-left; by similarity)
- Cavia porcellus (Guinea pig): HSD11B1, 11-beta-hydroxysteroid dehydrogenase 1 (Q6QLL4; physiological direction left-to-right and right-to-left; by similarity)
- Mesocricetus auratus (Golden hamster): HSD11B1, 11-beta-hydroxysteroid dehydrogenase 1 (Q6R0J2; physiological direction left-to-right and right-to-left; by similarity)
- Mus musculus (Mouse): Hsd11b1, 11-beta-hydroxysteroid dehydrogenase 1 (P50172; physiological direction left-to-right and right-to-left; by similarity)
- Oryctolagus cuniculus (Rabbit): HSD11B1, 11-beta-hydroxysteroid dehydrogenase 1 (Q7M3I4; physiological direction left-to-right and right-to-left; by similarity)
- Ovis aries (Sheep): HSD11B1, 11-beta-hydroxysteroid dehydrogenase 1 (P51975; physiological direction left-to-right and right-to-left; by similarity)
- Rattus norvegicus (Rat): Hsd11b1, 11-beta-hydroxysteroid dehydrogenase 1 (P16232; physiological direction left-to-right and right-to-left; by similarity)
- Saimiri sciureus (Common squirrel monkey): HSD11B1, 11-beta-hydroxysteroid dehydrogenase 1 (Q29608; physiological direction left-to-right and right-to-left; by similarity)

Literature: PMID:23685396
